Reaction: cinnamate + floxuridine = 5'-Cinnamic acid-floxuridin + H2O
Not balanced or not checked.
Compounds:
- cinnamate (MNXM1371728; chebi:23248), C9H7O2, charge -1, SMILES O=C([O-])C=CC1=CC=CC=C1
- floxuridine (MNXM6122; chebi:60761), C9H11FN2O5, charge 0, SMILES O=C1NC(=O)N([C@H]2C[C@H](O)[C@@H](CO)O2)C=C1F
- 5'-Cinnamic acid-floxuridin (MNXM166484; sabiorkM:27733)
- H2O (WATER; mnx:WATER), H2O, charge 0, SMILES [H]O[H]

The same reaction in each source database:
- SABIO-RK: H2O + 5'-Cinnamic acid-floxuridin = Cinnamic acid + 5-Fluorodeoxyuridine

Names: carboxylesterase
EC numbers: 3.1.1.1 (carboxylesterase)
Source identifiers: SABIO-RK 12440
MetaNetX MNXR131329
